IL8R A/B
Organism: Homo sapiens

Ligands in cell-cell communication lists:
1. CXCL6 (granulocyte chemotactic protein 2): listed by Kirouac 2010